Pinc (MGI:MGI:3623820)
Organism: Mus musculus
Type: Gene Ontology causal activity model

Annotated activities:
- Pinc acts causally upstream of or within negative regulation of epithelial cell differentiation [direct assay: PMID 22911650]
- Pinc acts causally upstream of or within mammary gland development [direct assay: PMID 22911650]
- Pinc has protein binding; input Rbbp7; occurs in mammary gland epithelial cell [physical interaction: PMID 22911650]
- Pinc has protein binding; input Suz12; occurs in mammary gland epithelial cell [physical interaction: PMID 22911650]
- Pinc has protein binding; input Ezh2; occurs in mammary gland epithelial cell [physical interaction: PMID 22911650]
Other statements:
- Pinc has no recorded location [no data found: GO_REF:0000015]